Membrane-associated proteins and lipids in response to plant hormones and stress
Regulation of developmental and environmental signaling by interaction between microtubules and membranes in plant cells. Qun Zhang, et al. Protein Cell. 2016 Feb;7(2):81-88. PMC4742386, F1

Model of cortical microtubule organization regulated by membrane-associated proteins and lipids in response to plant hormones and stress. Activation of PLDα1 by salt stress leads to production of PA, which binds to MAP65-1 and MPK6 to regulate microtubule organization and the SOS pathway, respectively. PA also binds to AtCP to modulate actin filaments. The PtdInsPs-binding proteins, MAP18 and MDP25, negatively regulate cytoskeletal organization. Plasma membrane-localized TMK1 interacts with ABP1 and transduces auxin signals to activate plasma membrane-associated ROPs leading to changes in the cytoskeleton and the shape of leaf pavement cells. Locally activated ROP11 recruits MIDD1 to plasma membrane domains. MIDD1 links plasma membrane, cortical microtubules, and Kin13A. CLASP regulates levels of the auxin efflux carrier PIN2 by tethering SNX1 endosomes to cortical microtubules, which fine tunes auxin maxima in the root apical meristem. In the absence of GA, DELLA retains PFD in the nucleus, and in the presence of GA, DELLA proteins are degraded, which allows PFD to move to the cytoplasm leading to increased production of tubulin dimers. WDL5 and MDP40 act as important mediators in regulating microtubule organization in response to ETH and BR signals, respectively. ER, endoplasmic reticulum; MTs, microtubules; AFs, actin filaments

Automatic matches of the figure's words to Homo sapiens gene names (unchecked): DBNL, CLASRP, TIMM8A, CFD, SNX1, GAST, KTN1, TERF1, RIC1, SOS1
